Organism: Homo sapiens
Source: CORUM
Cell line: in vitro
Purification: gst pull down
Reference: PMID 9813067

Subunits (2):
- AR (androgen receptor): Androgen receptor
- RB1 (RB transcriptional corepressor 1): Retinoblastoma-associated protein

Complex: AR-RB1 complex
The Retinoblastoma Protein (Rb) has been described to bind to the androgen receptor (AR) in an androgen-independent manner and enhances AR transcriptional activity in the presence of dihydrotestosterone (DHT).
Functions: nucleus; response to testosterone; positive regulation of DNA-templated transcription; cellular response to steroid hormone stimulus
Drugs: Using chloramphenicol acetyltransferase experiments in CV1 cells, it was shown that (the non-FDA approved drug) dihydrotestosterone (DHT) increases the activity of the AR-RB1 complex (PMID: 9813067).
